Reaction: Glyoxylate + L-2-Aminoadipate <-> Glycine + 2-Oxoadipate (SABIO-RK)

Homo sapiens: 2-aminoadipate transaminase (EC 2.6.1.39), AADAT (Q8N5Z0). Source: Substrate specificity and structure of human aminoadipate aminotransferase/kynurenine aminotransferase II (PMID 18620547).
  - L-2-Aminoadipate + Glyoxylate => Glycine + 2-Oxoadipate; cofactor Pyridoxal phosphate; rate law Michaelis-Menten; recombinant; pH 7.4, 37 °C; concentration(L-2-Aminoadipate) 0.00047 to 0.03 M, Km(L-2-Aminoadipate) 0.0009 ± 0.0001 M, kcat/Km(L-2-Aminoadipate) 3270 M^-1 s^-1, concentration(unknown compound) 0.04 mg/ml, concentration(Glyoxylate) 0.03 M, kcat 2.99 ± 0.095 s^-1, concentration(Pyridoxal phosphate) 4e-05 M